Organism: Homo sapiens
Source: TRRUST v2
Content: regulatory links found by sentence-based text mining and checked by hand

Activated targets (26):
- SURF2 (surfeit 2): PMID 10858544, 7607503
- COX7C (cytochrome c oxidase subunit 7C): PMID 9092564
- NF1 (neurofibromin 1): PMID 15763658
- PRDM2 (PR/SET domain 2): PMID 18488713
- ATP2C1 (ATPase secretory pathway Ca2+ transporting 1): PMID 15955096
- ERBB2 (erb-b2 receptor tyrosine kinase 2): PMID 19435870, 15870067, 18218085
- ZNF175 (zinc finger protein 175): PMID 19034670
- TOP3A (DNA topoisomerase III alpha): PMID 9748294
- GDAP1 (ganglioside induced differentiation associated protein 1): PMID 19720140
- ERCC5 (ERCC excision repair 5, endonuclease): PMID 17893230
- TFAP2A (transcription factor AP-2 alpha): PMID 18218085
- CTCF (CCCTC-binding factor): PMID 9756895
- PCNA (proliferating cell nuclear antigen): PMID 16099430, 7479004
- HSD3B2 (hydroxy-delta-5-steroid dehydrogenase, 3 beta- and steroid delta-isomerase 2): PMID 15291746
- SURF1 (SURF1 cytochrome c oxidase assembly factor): PMID 10858544, 7607503, 9278494
- DBH (dopamine beta-hydroxylase): PMID 8753872
- DNAJB4 (DnaJ heat shock protein family (Hsp40) member B4): PMID 15782117, 21345358
- IL5 (interleukin 5): PMID 10518827, 17270283
- APH1A (aph-1A gamma-secretase subunit): PMID 21443683
- HSPA5 (heat shock protein family A (Hsp70) member 5): PMID 15899857
- IL4 (interleukin 4): PMID 11687571
- FCER1A (Fc epsilon receptor Ia): PMID 11971001
- TP73 (tumor protein p73): PMID 17980704
- EGFR (epidermal growth factor receptor): PMID 22580610
- CFTR (CF transmembrane conductance regulator): PMID 10652351, 20309604, 16170155, 23560079
- VEGFB (vascular endothelial growth factor B): PMID 20660740

Repressed targets (12):
- ACTC1 (actin alpha cardiac muscle 1): PMID 9171244
- APC (APC regulator of Wnt signaling pathway): PMID 22907428
- CCR5 (C-C motif chemokine receptor 5): PMID 12571248, 15737629
- CREBBP (CREB binding lysine acetyltransferase): PMID 21852380, 9238849
- CXCR4 (C-X-C motif chemokine receptor 4): PMID 10229837, 11145693, 12571248, 15737629, 15805285, 20068066, 14563373
- EPAS1 (endothelial PAS domain protein 1): PMID 19483472
- FAS (Fas cell surface death receptor): PMID 16784892, 17530016
- HAS2 (hyaluronan synthase 2): PMID 21795679
- HOXB13 (homeobox B13): PMID 19013255
- MUC4 (mucin 4, cell surface associated): PMID 23813057
- PDIA6 (protein disulfide isomerase family A member 6): PMID 1330541
- POSTN (periostin): PMID 21839814

Targets reported both ways (4):
- MYC (MYC proto-oncogene, bHLH transcription factor): PMID 18490439, 19279113, 10528225, 17434929, 9797456
- IFNG (interferon gamma): PMID 8756632, 12836278
- TNFRSF10B (TNF receptor superfamily member 10b): PMID 17431117, 17530016, 18778787
- TP53 (tumor protein p53): PMID 10634504, 8816507, 10787423, 10505791

Targets, direction not stated (49):
- HCFC1 (host cell factor C1): PMID 23000143
- CCL13 (C-C motif chemokine ligand 13): PMID 12805085
- CBX5 (chromobox 5): PMID 19566924
- HBE1 (hemoglobin subunit epsilon 1): PMID 9662337
- CETP (cholesteryl ester transfer protein): PMID 10393213
- INO80 (INO80 complex ATPase subunit): PMID 17721549
- LRIG2 (leucine rich repeats and immunoglobulin like domains 2): PMID 22721266
- LDLR (low density lipoprotein receptor): PMID 10318878
- LSS (lanosterol synthase): PMID 17925399
- BRCA1 (BRCA1 DNA repair associated): PMID 21666725
- HIF1A (hypoxia inducible factor 1 subunit alpha): PMID 20660740
- TFRC (transferrin receptor): PMID 19437620
- COX6A1 (cytochrome c oxidase subunit 6A1): PMID 10773445
- TF (transferrin): PMID 8548503
- COL1A2 (collagen type I alpha 2 chain): PMID 8910550
- SMAD7 (SMAD family member 7): PMID 24369345
- OPRM1 (opioid receptor mu 1): PMID 17990281
- BDKRB1 (bradykinin receptor B1): PMID 15705059
- FCGR2B (Fc gamma receptor IIb): PMID 15153544
- FMO3 (flavin containing dimethylaniline monoxygenase 3): PMID 17786630
- IRF7 (interferon regulatory factor 7): PMID 22065573
- TDO2 (tryptophan 2,3-dioxygenase): PMID 10580097
- HDAC1 (histone deacetylase 1): PMID 11532945
- KIR3DL1 (killer cell immunoglobulin like receptor, three Ig domains and long cytoplasmic tail 1): PMID 23328843
- TSIX (TSIX transcript, XIST antisense RNA): PMID 18458536
- DEK (DEK proto-oncogene): PMID 12483538
- SAP30 (Sin3A associated protein 30): PMID 12788099
- FDPS (farnesyl diphosphate synthase): PMID 10318878
- NR3C1 (nuclear receptor subfamily 3 group C member 1): PMID 10030686
- FCGR3B (Fc gamma receptor IIIb): PMID 15153544
- IL1B (interleukin 1 beta): PMID 22467534
- HLA-DRA (major histocompatibility complex, class II, DR alpha): PMID 11533238, 19252299
- STAR (steroidogenic acute regulatory protein): PMID 22253417
- GBP1 (guanylate binding protein 1): PMID 22162832
- GNAS (GNAS complex locus): PMID 18458536
- PARP1 (poly(ADP-ribose) polymerase 1): PMID 9367892
- HDAC3 (histone deacetylase 3): PMID 19279113
- ADORA2A (adenosine A2a receptor): PMID 20666933
- VWF (von Willebrand factor): PMID 11522021
- IVL (involucrin): PMID 8550612
- SLC26A3 (solute carrier family 26 member 3): PMID 17761837
- PEG3 (paternally expressed 3): PMID 18458536
- HDAC2 (histone deacetylase 2): PMID 11532945
- CYP3A5 (cytochrome P450 family 3 subfamily A member 5): PMID 22292071
- WDFY4 (WDFY family member 4): PMID 22972472
- IFNB1 (interferon beta 1): PMID 22065573
- NOS2 (nitric oxide synthase 2): PMID 20430007
- SNRPN (small nuclear ribonucleoprotein polypeptide N): PMID 16116039
- HOXB7 (homeobox B7): PMID 12697323

Transcription factor: YY1 (YY1 transcription factor)
